Nusinersen
KEGG drug group DG02002

Members:
D10881  Nusinersen (USAN/INN)
D10791  Nusinersen sodium (JAN)  <JP/US>

Comment:
ATC code: M09AX07
